EC 2.7.11.28: tropomyosin kinase

Other names: tropomyosin kinase (phosphorylating)
Class: Transferases (EC 2.-.-.-) > Transferring phosphorus-containing groups (EC 2.7.-.-) > Protein-serine/threonine kinases (EC 2.7.11.-)
Reaction catalysed:
- ATP + [tropomyosin] = ADP + [tropomyosin] phosphate
Comments:
- Phosphorylates casein equally well, and histone and phosvitin to a lesser extent.
- Formerly EC 2.7.1.132.
